A KEGG ortholog group

Reactions catalysed
* 2-Amino-4,5-dihydroxy-6-oxo-7-(phosphooxy)heptanoate <=> Glycerone phosphate + L-Aspartate 4-semialdehyde (R10673)

Pathways
* Biosynthesis of various other secondary metabolites (map00997)
* Metabolic pathways (map01100)
* Biosynthesis of secondary metabolites (map01110)

Modules
* Grixazone biosynthesis, aspartate 4-semialdehyde => grixazone B (M00905)

Functional classification
* Enzymes > 4. Lyases > 4.1  Carbon-carbon lyases > 4.1.2  Aldehyde-lyases > 4.1.2.56  this ortholog

Name of this ortholog: 2-amino-4,5-dihydroxy-6-oxo-7-(phosphooxy)heptanoate synthase
KEGG ortholog K18287
Symbol: griI
EC: 4.1.2.56

References
* Suzuki H et al. Novel benzene ring biosynthesis from C(3) and C(4) primary metabolites by two enzymes. J Biol Chem 281:36944-51 (2006) doi:10.1074/jbc.M608103200
